Reaction: 5-Hydroxy-guaiacyl lignin (MNXM10314) = (E)-5-hydroxyconiferyl alcohol (MNXM735225)
Not balanced or not checked.

The same reaction in each source database:
- KEGG: 5-Hydroxyconiferyl alcohol <=> 5-Hydroxy-guaiacyl lignin
- ModelSEED: 5-Hydroxyconiferyl alcohol = 5-Hydroxy-guaiacyl lignin

Names: donor:hydrogen-peroxide oxidoreductase; R07443; catalase peroxidase; peroxidase
EC numbers: 1.11.1.21 (catalase peroxidase); 1.11.1.7 (peroxidase)
Source identifiers: KEGG R07443, ModelSEED rxn07276
MetaNetX MNXR111078
